Organism: Homo sapiens

Complexes listed under this subunit:
1. Dihydrotestosterone_bySRD5A2: [this subunit] [CellChatDB, CellPhoneDB]

Subunit: SRD5A2